Pathway: ADP-L-glycero-beta-D-manno-heptose biosynthesis
Organism: Dichelobacter nodosus (strain VCS1703A)

Class: Nucleotide-sugar biosynthesis

Sub-pathway: ADP-L-glycero-beta-D-manno-heptose from D-glycero-beta-D-manno-heptose 7-phosphate
Step 1 of 4: Bifunctional protein HldE, gene hldE (DNO_0095), UniProt A5EWS4, EC 2.7.1.167, 2.7.7.70
  D-glycero-beta-D-manno-heptose 7-phosphate + ATP = D-glycero-beta-D-manno-heptose 1,7-bisphosphate + ADP + H(+) [RHEA:27473]
  D-glycero-beta-D-manno-heptose 1-phosphate + ATP + H(+) = ADP-D-glycero-beta-D-manno-heptose + diphosphate [RHEA:27465]
  Evidence for the pathway: by sequence model
Step 3 of 4: Bifunctional protein HldE, gene hldE (DNO_0095), UniProt A5EWS4, EC 2.7.1.167, 2.7.7.70
  D-glycero-beta-D-manno-heptose 7-phosphate + ATP = D-glycero-beta-D-manno-heptose 1,7-bisphosphate + ADP + H(+) [RHEA:27473]
  D-glycero-beta-D-manno-heptose 1-phosphate + ATP + H(+) = ADP-D-glycero-beta-D-manno-heptose + diphosphate [RHEA:27465]
  Function: Catalyzes the phosphorylation of D-glycero-D-manno-heptose 7-phosphate at the C-1 position to selectively form D-glycero-beta-D-manno-heptose-1,7-bisphosphate.
  Function: Catalyzes the ADP transfer from ATP to D-glycero-beta-D-manno-heptose 1-phosphate, yielding ADP-D-glycero-beta-D-manno-heptose.
  Evidence for the pathway: by sequence model
